Possible Homo sapiens genes, matched automatically to the figure's text: TH, PTCH2, SMO, KIN, CA1, BCL2, HHIP, LRP2, HP, GRK3, GLI2, ARRB1, ARRB2

Caption: Pathway-based expression information including DEG of cluster 3. (a) Log2FC change in the genes of the hedgehog signaling pathway (KEGG) using clusterProfiler at D06 and DEG in the pathway were marked. (b) Heatmap of selected DEG on comparing D06 with D00.
Paper: Time Series Ovarian Transcriptome Analyses of the Porcine Estrous Cycle Reveals Gene Expression Changes during Steroid Metabolism and Corpus Luteum Development. Yejee Park, et al. Animals (Basel). 2022 Feb;12(3):376. PMC8833361, F8
Pathway figure: Time Series Ovarian Transcriptome Analyses of the Porcine Estrous Cycle Reveals Gene Expression Changes during Steroid Metabolism and Corpus Luteum Development
